Relations of Homo sapiens LRRTM3 in Comparative Toxicogenomics Database, through Pathway Commons

LRRTM3 is affected by S-(1,2-dichlorovinyl)-L-cysteine [PMID 35811015]; aflatoxin B1 [PMID 22100608, 27153756]; benzo[e]pyrene [PMID 30157460]; crocidolite asbestos [PMID 29523930]; lipopolysaccharide [PMID 35811015]; methapyrilene [PMID 30157460]; phenobarbital [PMID 19084549]; silicon dioxide [PMID 25895662]; sunitinib [PMID 31533062]; triclosan [PMID 30510588].